# adhesion defective protein 2
KEGG ortholog K21390
Symbol: ADN2

Functional classification:
KEGG Orthology (KO) > Not Included in Pathway or Brite > Unclassified: genetic information processing > Transcription

Genes in model organisms:
Schizosaccharomyces pombe (fission yeast): adn2

References:
Dodgson J et al. Functional genomics of adhesion, invasion, and mycelial formation in Schizosaccharomyces pombe. Eukaryot Cell 8:1298-306 (2009) PMID:19542312
